isosilybin
Homo sapiens, Comparative Toxicogenomics Database, MeSH C075820

Isosilybin results in decreased expression of mRNA:
- ACACA, FAS, PNPLA3, SREBF1 (PMID 36347319)

Isosilybin results in increased expression of mRNA:
- ACOX1 (PMID 36347319)

Interactions in context:
- isosilybin inhibits the reaction [T0901317 results in increased expression of ACACA mRNA] (PMID 36347319)
- isosilybin inhibits the reaction [[Oleic Acid co-treated with Palmitic Acid] results in increased expression of CD36 mRNA] (PMID 36347319)
- isosilybin promotes the reaction [[Oleic Acid co-treated with Palmitic Acid] results in increased expression of CPT1A mRNA] (PMID 36347319)
- isosilybin inhibits the reaction [[Oleic Acid co-treated with Palmitic Acid] results in increased expression of FAS protein] (PMID 36347319)
- isosilybin inhibits the reaction [[Oleic Acid co-treated with Palmitic Acid] results in decreased expression of MTTP mRNA] (PMID 36347319)
- isosilybin inhibits the reaction [T0901317 results in decreased expression of MTTP mRNA] (PMID 36347319)
- isosilybin inhibits the reaction [T0901317 results in increased expression of PNPLA3 mRNA] (PMID 36347319)
- isosilybin inhibits the reaction [[Oleic Acid co-treated with Palmitic Acid] results in decreased expression of PPARA mRNA] (PMID 36347319)
- isosilybin inhibits the reaction [[Oleic Acid co-treated with Palmitic Acid] results in decreased expression of PPARA protein] (PMID 36347319)
- isosilybin inhibits the reaction [[Oleic Acid co-treated with Palmitic Acid] results in increased expression of SREBF1 protein] (PMID 36347319)
- isosilybin inhibits the reaction [T0901317 results in increased expression of SREBF1 mRNA] (PMID 36347319)
- isosilybin inhibits the reaction [T0901317 results in increased expression of SREBF1 protein] (PMID 36347319)

Effects on cell and tissue processes:
- isosilybin inhibits the reaction [[[Oleic Acid co-treated with Palmitic Acid] affects triglyceride metabolic process] which results in increased abundance of Triglycerides], in Hep G2 Cells (PMID 36347319)
- isosilybin inhibits the reaction [[T0901317 affects triglyceride metabolic process] which results in increased abundance of Triglycerides], in Hep G2 Cells (PMID 36347319)
